Increased, Steroidogenic acute regulatory protein (StAR)
Key event 1972, AOP-Wiki

Level of organisation: Cellular
Cell type: steroid hormone secreting cell
Organ: reproductive organ
Component: process increased luteinizing hormone level (MP:0005133), object StAR-related lipid transfer protein 3 (PR:000015718), action increased
Component: process increased luteinizing hormone level (MP:0005133), object StAR-related lipid transfer protein 4 (PR:000015719), action increased
Component: process increased luteinizing hormone level (MP:0005133), object StAR-related lipid transfer protein 5 (PR:000015720), action increased
Component: process increased luteinizing hormone level (MP:0005133), object StAR-related lipid transfer protein 6 (PR:000015721), action increased
Upstream events: Increased, secretion of LH from anterior pituitary
Downstream events: Increased, estrogens
Taxa (evidence): human (high), mice (high), rat (high), Monkey (low)
Life stages: Adult, reproductively mature (high)
Sex: Female (high), Male (low)

Part of:
- Hypothalamus estrogen receptors activity suppression leading to ovarian cancer via ovarian epithelial cell hyperplasia (AOP 440, as key event)

How it works:
Biological state: Steroidogenic acute regulatory protein (StAR) plays important role in luteal steroidogenesis(Christenson and Devoto, 2003). Steroidogenic acute regulatory protein (StAR) controls the transport of cholesterol from the outer to inner mitochondrial membrane(Stocco, 2000). There are several pathways involved for the transport of cholesterol from different subcellular pools into the inner mitochondria(Martin et al., 2016).
Biological compartments: Cholesterol is one type of lipid which is crystalline solid with yellow colour. It is biosynthesized by animal cells and is an essential structural component of animal cell membranes (Hanukoglu, 1992). It is the precursor molecule for the synthesis all steroid hormones(Payne and Hales, 2004). Cytochrome P450 enzymes are present in most tissues of the body, and play important roles in hormone synthesis in mitochondria using cholesterol as precursor(Poderoso et al., 2013).
General role in biology: It is been reported that high in cholesterol levels in mitochondrial resulted several diseases like cancer, neurodegenerative diseases, steatohepatitis ischemia, and influence disease (Martin et al., 2016). The alteration in mitochondrial cholesterol import may change the cholesterol concentrations that may lead to proper mitochondrial function along with biophysical properties of mitochondrial membranes. In absence of StAR protein, cholesterol transport into the mitochondria did not occurs leading to no conversion of progesterone from cholesterol precursors doesn’t occur(Kiriakidou et al., 1996; Pescador et al., 1996). All Steroidogenic acute regulatory protein (StAR) promoters contain steroidogenic factor 1 binding sites which is responsible for sex hormones regulation(Manna et al., 2002).
One of the important function of the steroid hormones is maintaining reproductive capacity. For this purpose, steroidogenic cells must move large amounts of cholesterol from the outer mitochondrial membrane to the inner membrane. In the granulosa cells, this cholesterol is ultimately converted to progesterone. The initial transport of cholesterol across the mitochondrial membrane requires Steroidogenic Acute Regulatory (StAR) protein. Expression of StAR protein in preovulatory cells of the developing follicle is low. The dramatic upregulation of StAR protein expression within the dominant follicle is found after the luteinizing hormone (LH) surge. This upregulation allows the corpus luteum to produce substantial amounts of progesterone to maintain the reproductive capacity in human/animal (Men et al., 2017; Stocco, 2000).

How it is measured or detected:
StAR protein is measure by quantitative real time PCR (qRT-PCR):
For qRT-PCR analyses, cDNA is synthesized using reagent kit in a 20-μl reaction containing 0.5 μg of total RNA collected from human ovarian granulosa tumor cell line ( KGN cells ), mouse Leydig cells. qPCR is performed in a 25-μl reaction containing 0.5 to 1.5 μl of cDNA using fluorescein in real-time PCR detection systems. PCR was performed by initial denaturation at 95°C for 5 minutes, followed by 40 cycles of 30 seconds at 95°C, 30 seconds at 60°C, and 30 seconds at 72°C. The threshold cycle values of each sample are used to calculate mRNA levels. The PCR primers for the indicated human and mouse genes are as follows (Men et al., 2017).
Human H19 forward: 5′-GCACCTTGGACATCTGGAGT
Human H19 reverse: 5′-TTCTTTCCAGCCCTAGCTCA
Human StAR forward: 5′-GGCATCCTTAGCAACCAAGA
Human StAR reverse: 5′-TCTCCTTGACATTGGGGTTC
Mouse StAR forward: 5′-TTGGGCATACTCAACAACCA
Mouse StAR reverse: 5′-GAAACACCTTGCCCACATCT
Indirect immunohistochemistry for the detection of Steroidogenic Acute Regulatory Protein (StAR):
Ovarian or peritoneal tissues from the human patients are collected. Ovarian or peritoneal tissues from the patient are fixed using 10% paraformaldehyde. Tissues are embedded in paraffin. Serial sections of 5 µm are made using microtome. Tissue sections are prepared by microwave heating in 10× citrate buffer, pH 6.0, for 10 min. Tissues are rinsed three times in 20 mM phosphate buffered saline (PBS), pH 7.2, for 10 min each, before incubation with 1:200 dilutions of polyclonal anti-human StAR antibodies at 37°C for 60 min. Tissue sections were washed three times in 20 mM PBS, pH 7.2, for 2 min each, before incubation with a 1:1000 dilution of secondary mouse– anti-rabbit antibody at 37°C for 30 min. Indirect immunohistochemistry kits were used according to the manufacturer’s instructions to visualize StAR protein stained tissue under microscope and image collected. A pathological image analysis system is used to measure mean optical density (MOD) analysis under high-magnification (×400) microscopy. The MOD, which reflected the positive staining intensity, and the positive staining ratio (area %) of every positively stained area, are measured. The area % is calculated as ([the area of positive staining]/[total nuclear area in the field of view]) × 100. The MOD and area % are used to calculate the expression index, EI (%) = MOD × area %(Tian et al., 2009).

Taxonomic applicability:
In Granulosa cells

References:
Baker, B. Y., Epand, R. F., Epand, R. M., & Miller, W. L. (2007). Cholesterol binding does not predict activity of the steroidogenic acute regulatory protein, StAR. J Biol Chem, 282(14), 10223-32. doi:S0021-9258(19)57693-1 [pii]
Chaffin, C., Dissen, G., & Stouffer, R. (2000). Hormonal regulation of steroidogenic enzyme expression in granulosa cells during the peri-ovulatory interval in monkeys. Molecular human reproduction, 6(1), 11-18.
Christenson, L. K., & Devoto, L. (2003). Cholesterol transport and steroidogenesis by the corpus luteum. Reproductive Biology and Endocrinology, 1(1), 1-9.
Hanukoglu, I. (1992). Steroidogenic enzymes: structure, function, and role in regulation of steroid hormone biosynthesis. The Journal of steroid biochemistry and molecular biology, 43(8), 779-804.
Hasegawa, T., Zhao, L., Caron, K. M., Majdic, G., Suzuki, T., Shizawa, S., et al. (2000). Developmental roles of the steroidogenic acute regulatory protein (StAR) as revealed by StAR knockout mice. Mol Endocrinol, 14(9), 1462-71. doi:10.1210/mend.14.9.0515.
Kiriakidou, M., Mcallister, J. M., Sugawara, T., & Strauss 3rd, J. (1996). Expression of steroidogenic acute regulatory protein (StAR) in the human ovary. The Journal of Clinical Endocrinology & Metabolism, 81(11), 4122-4128.
Manna, P. R., Dyson, M. T., Eubank, D. W., Clark, B. J., Lalli, E., Sassone-Corsi, P., et al. (2002). Regulation of steroidogenesis and the steroidogenic acute regulatory protein by a member of the cAMP response-element binding protein family. Molecular Endocrinology, 16(1), 184-199.
Martin, L. A., Kennedy, B. E., & Karten, B. (2016). Mitochondrial cholesterol: mechanisms of import and effects on mitochondrial function. Journal of bioenergetics and biomembranes, 48(2), 137-151.
Men, Y., Fan, Y., Shen, Y., Lu, L., & Kallen, A. N. (2017). The Steroidogenic Acute Regulatory Protein (StAR) Is Regulated by the H19/let-7 Axis. Endocrinology, 158(2), 402-409. doi:10.1210/en.2016-1340.
Payne, A. H., & Hales, D. B. (2004). Overview of steroidogenic enzymes in the pathway from cholesterol to active steroid hormones. Endocrine reviews, 25(6), 947-970.
Pescador, N., Soumano, K., Stocco, D. M., Price, C. A., & Murphy, B. D. (1996). Steroidogenic acute regulatory protein in bovine corpora lutea. Biology of reproduction, 55(2), 485-491.
Poderoso, C., Duarte, A., Cooke, M., Orlando, U., Gottifredi, V., Solano, A. R., et al. (2013). The spatial and temporal regulation of the hormonal signal. Role of mitochondria in the formation of a protein complex required for the activation of cholesterol transport and steroids synthesis. Molecular and cellular endocrinology, 371(1-2), 26-33.
Sreerangaraja Urs, D. B., Wu, W.-H., Komrskova, K., Postlerova, P., Lin, Y.-F., Tzeng, C.-R., et al. (2020). Mitochondrial function in modulating human granulosa cell steroidogenesis and female fertility. International journal of molecular sciences, 21(10), 3592.
Stocco, D. (2000). The role of the StAR protein in steroidogenesis: challenges for the future. Journal of Endocrinology, 164(3), 247-253.
Tian, Y., Kong, B., Zhu, W., Su, S., & Kan, Y. (2009). Expression of steroidogenic factor 1 (SF-1) and steroidogenic acute regulatory protein (StAR) in endometriosis is associated with endometriosis severity. J Int Med Res, 37(5), 1389-95. doi:10.1177/147323000903700513.